PI3K/Akt signaling facilitates ROS detoxification and redox homeostasis
Phosphoinositide 3-Kinase/Akt Signaling and Redox Metabolism in Cancer. Nikos Koundouros, et al. Front Oncol. 2018;8:160. PMC5968394, Figure 2

PI3K/Akt signaling facilitates ROS detoxification and redox homeostasis. The concomitant increase in the cellular antioxidant response is necessary for redox homeostasis, and this is largely mediated through NRF2 signaling, glutathione metabolism, and production of NADPH. AKT facilitates the activation of NRF2 by inhibiting the interaction with KEAP1 and alleviating the negative regulation imposed by GSK3-β. Functional NRF2 translocates to the nucleus and transcriptionally activates genes involved in the antioxidant response such as glutathione S-transferase and superoxide dismutase, as well as the pentose phosphate pathway (PPP), which produces NADPH. Glutathione biosynthesis is an important antioxidant, which is regulated in a PI3K/Akt/Nrf2-dependent mechanism, and the conversion of glutathione between reduced (GSH) and oxidized (GSSG) forms is dependent on PPP-derived NADPH. Finally, Akt-independent signaling axes through SGK-1 may also promote ROS detoxification. Abbreviations: HK, hexokinase; G6P, glucose-6-phosphate; G6PD, glucose-6-phosphate dehydrogenase; 6-PGDL, 6-phosphogluconolactone; GL, gluconolactonase; 6-PG, 6-phosphogluconate; 6-PGD, 6-phosphogluconate dehydrogenase; R-5-P, ribulose-5-phosphate; GR, glutathione reductase; GPx, glutathione peroxidase; SGK, serum and glucocorticoid-regulated kinase; PI3K, phosphoinositide 3-kinase.

Text mining of the figure suggests these Homo sapiens genes: PDK1, SGK1, GSK3B, KEAP1, G6PD
